Frustrated phagocytosis leading to malignant pleural mesothelioma
Organism: Homo sapiens. WikiPathways WP5091.
Classified as: malignant pleural mesothelioma; mesothelial cell; disease pathway

Adverse Outcome Pathway for malignant pleural mesothelioma, known to be initiated by asbestos and carbon nanotubes. This molecular AOP is based on https://aopwiki.org/aops/409

How the pathway is wired:
- [TCA Cycle Nutrient use in cancer] leads to Mesothelial cell proliferation
- Mesothelial cell proliferation -- [Cell Cycle]
- Mesothelial cell proliferation -- [Cell cycle checkpoints]
- Mesothelial cell proliferation leads to Mesothelioma
- Frustrated phagocytosis leads to Increased secretion of proinflammatory mediators
- Increased secretion of proinflammatory mediators -- [Overview of proinflammatory and profibrotic mediators]
- Increased secretion of proinflammatory mediators leads to Increased recruitment of inflammatory cells
- Increased recruitment of inflammatory cells -- [Overview of proinflammatory and profibrotic mediators]
- Increased recruitment of inflammatory cells leads to Increased reactive oxygen species
- Increased reactive oxygen species -- [Oxidative damage response]
- Increased reactive oxygen species -- [NRF2 pathway]
- Increased reactive oxygen species leads to Increased DNA damage and mutation
- Increased DNA damage and mutation -- [DNA repair pathways]
- Increased DNA damage and mutation -- [DNA damage response]
- Increased DNA damage and mutation leads to Genomic instability
- [DNA damage response] -- [DNA damage response]
- Genomic instability -- [Damaged BER pathway]
- Genomic instability leads to Avoiding immune destruction
- Genomic instability leads to Nonmutational epigenetic reprogramming
- Genomic instability leads to Deregulating cellular energetics
- Genomic instability leads to Inducing angiogenesis
- Genomic instability leads to Activating invasion and metastasis
- Genomic instability leads to Sustaining proliferative signaling
- Genomic instability leads to Evading growth suppressors
- Genomic instability leads to Resisting cell death
- Avoiding immune destruction -- [Immune infiltration]
- Avoiding immune destruction leads to Mesothelial cell proliferation
- Nonmutational epigenetic reprogramming -- [Nonmutational epigenetic reprogramming]
- Nonmutational epigenetic reprogramming leads to Mesothelial cell proliferation
- Inducing angiogenesis leads to Mesothelial cell proliferation
- Activating invasion and metastasis -- [Metastasis and epithelial-to-mesenchymal transition]
- [Metastasis and epithelial-to-mesenchymal transition] leads to Mesothelial cell proliferation
- Sustaining proliferative signaling -- [HoC: Sustaining proliferative signalling]
- Sustaining proliferative signaling leads to Mesothelial cell proliferation
- Evading growth suppressors -- [Tumor suppressor gene mutations]
- Evading growth suppressors leads to Mesothelial cell proliferation
- Resisting cell death leads to Mesothelial cell proliferation
- [Damaged NER pathway] -- [Damaged BER pathway]
- [T cell modulation] -- Avoiding immune destruction
- [Neovascularization processes] -- [Neovascularization processes]

Linked pathways: Damaged BER pathway; DNA damage response; DNA repair pathways; Overview of proinflammatory and profibrotic mediators; HoC: Sustaining proliferative signalling; Cell cycle checkpoints; Oxidative damage response; NRF2 pathway; Cell Cycle; Damaged NER pathway; Tumor suppressor gene mutations; Apoptosis pathway mutations; Neovascularization processes; Metastasis and epithelial-to-mesenchymal transition; TCA Cycle Nutrient use in cancer; Immune infiltration; T cell modulation; Nonmutational epigenetic reprogramming
References:
- Akio Kuroda (2021) Recent progress and perspectives on the mechanisms underlying Asbestos toxicity . PMID 34641979
- Gupta SS et al. (2022) Do Carbon Nanotubes and Asbestos Fibers Exhibit Common Toxicity Mechanisms? Nanomaterials (Basel). PMID 35630938